iECs_1301: Transport
Organism: Escherichia coli O157:H7 str. Sakai
15 reactions and 14 genes.

1. 1-deoxy-d-xyluose transport (DXYLUDtex)
   1-deoxy-D-xylulose [extracellular space] <=> 1-deoxy-D-xylulose [periplasm]
   Genes: ECs0268 or ompN or ECs3104
   Rhea 28449, 28448; MetaNetX MNXR97833

2. Chitobiose transport via PTS (CHITOBpts)
   Chitobiose [periplasm] + Phosphoenolpyruvate [cytosol] => Chitobiose-6-phosphate [cytosol] + Pyruvate [cytosol]
   Genes: ECs2442 and ECs2444 and ECs2443 and ECs3287 and ECs3288
   MetaNetX MNXR96715 Closed in the default model.

3. Octadecenoate transport via proton symport (OCDCEAt2pp)
   H+ [periplasm] + Octadecenoate (n-C18:1) [periplasm] => H+ [cytosol] + Octadecenoate (n-C18:1) [cytosol]
   Genes: ECs3229
   MetaNetX MNXR102143

4. Glycine betaine transport via proton symport (periplasm) (GLYBt2pp_copy2)
   Glycine betaine [periplasm] + H+ [periplasm] <=> Glycine betaine [cytosol] + H+ [cytosol]
   Genes: ECs5093
   MetaNetX MNXR100315

5. Hexadecanoate transport via proton symport (HDCAt2pp)
   H+ [periplasm] + Hexadecanoate (n-C16:0) [periplasm] => H+ [cytosol] + Hexadecanoate (n-C16:0) [cytosol]
   Genes: ECs3227
   MetaNetX MNXR100583

6. Nicotinamide riboside transport (RNAMtpp)
   N Ribosylnicotinamide [periplasm] => N Ribosylnicotinamide [cytosol]
   Genes: ECs0779
   Rhea 33166, 33165; MetaNetX MNXR104059

7. Octadecanoate transport via proton symport (OCDCAt2pp)
   H+ [periplasm] + Octadecanoate (n-C18:0) [periplasm] => H+ [cytosol] + Octadecanoate (n-C18:0) [cytosol]
   Genes: ECs3229
   MetaNetX MNXR102142

8. L-gulonate transport (GULNLtex)
   L-gulonate [extracellular space] <=> L-gulonate [periplasm]
   Genes: ECs0268 or ompN or ECs3104
   MetaNetX MNXR100474

9. Tetradecanoate transport via proton symport (TTDCAt2pp)
   H+ [periplasm] + Tetradecanoate (n-C14:0) [periplasm] => H+ [cytosol] + Tetradecanoate (n-C14:0) [cytosol]
   Genes: ECs3230
   MetaNetX MNXR104971

10. Dodecanoate transport via proton symport (DDCAt2pp)
   Dodecanoate (n-C12:0) [periplasm] + H+ [periplasm] => Dodecanoate (n-C12:0) [cytosol] + H+ [cytosol]
   Genes: ECs3230
   MetaNetX MNXR97210

11. Myo-inositol transport (INOSTtpp)
   H+ [periplasm] + Myo-Inositol [periplasm] => H+ [cytosol] + Myo-Inositol [cytosol]
   MetaNetX MNXR100841

12. Inositol transport in via proton symport (INSTt2)
   H+ [extracellular space] + Myo-Inositol [extracellular space] <=> H+ [cytosol] + Myo-Inositol [cytosol]
   MetaNetX MNXR100841

13. Tricarballylate transport into periplasm (TCBt2ex)
   Tricarballylate [extracellular space] => Tricarballylate [periplasm]
   MetaNetX MNXR104738

14. L-leucine transport in via sodium symport (LEUt4rpp)
   L-Leucine [periplasm] + Sodium [periplasm] <=> L-Leucine [cytosol] + Sodium [cytosol]
   Genes: ECs0451
   Rhea 29264, 29263; MetaNetX MNXR101056

15. 4-hydroxy-L-threonine transport (4HTHRtex)
   4-Hydroxy-L-threonine [extracellular space] <=> 4-Hydroxy-L-threonine [periplasm]
   Genes: ECs0268 or ompN or ECs3104
   MetaNetX MNXR95025

Genes: ECs0268, ompN, ECs3104, ECs2442, ECs2444, ECs2443, ECs3287, ECs3288, ECs3229, ECs5093, ECs3227, ECs0779, ECs3230, ECs0451